Cadherin signaling pathway (part 2 of 3)
Source: PANTHER, through Pathway Commons. Organism: Homo sapiens.
These relations were computed from reaction records, so a cited paper may support only one of the underlying steps.

Relations between its molecules:
- Found in complexes with one another: ACTA1, CDH18.
- Found in complexes with one another: ACTA1, CDH19.
- Found in complexes with one another: ACTA2, CDH1.
- Found in complexes with one another: ACTA2, CDH10.
- Found in complexes with one another: ACTA2, CDH11.
- Found in complexes with one another: ACTA2, CDH13.
- Found in complexes with one another: ACTA2, CDH15.
- Found in complexes with one another: ACTA2, CDH16.
- Found in complexes with one another: ACTA2, CDH17.
- Found in complexes with one another: ACTA2, CDH18.
- Found in complexes with one another: ACTA2, CDH19.
- Found in complexes with one another: ACTA2, CDH2.
- Found in complexes with one another: ACTA2, CDH20.
- Found in complexes with one another: ACTA2, CDH22.
- Found in complexes with one another: ACTA2, CDH23.
- Found in complexes with one another: ACTA2, CDH24.
- Found in complexes with one another: ACTA2, CDH3.
- Found in complexes with one another: ACTA2, CDH4.
- Found in complexes with one another: ACTA2, CDH5.
- Found in complexes with one another: ACTA2, CDH6.
- Found in complexes with one another: ACTA2, CDH7.
- Found in complexes with one another: ACTA2, CDH8.
- Found in complexes with one another: ACTA2, CDH9.
- Found in complexes with one another: ACTA2, CDHR1.
- Found in complexes with one another: ACTA2, CDHR2.
- Found in complexes with one another: ACTA2, CELSR1.
- Found in complexes with one another: ACTA2, CELSR2.
- Found in complexes with one another: ACTA2, CELSR3.
- Found in complexes with one another: ACTA2, DCHS1.
- Found in complexes with one another: ACTA2, FAT1.
- Found in complexes with one another: ACTA2, FAT2.
- Found in complexes with one another: ACTA2, FAT3.
- Found in complexes with one another: ACTA2, PCDH1.
- Found in complexes with one another: ACTA2, PCDH10.
- Found in complexes with one another: ACTA2, PCDH11X.
- Found in complexes with one another: ACTA2, PCDH11Y.
- Found in complexes with one another: ACTA2, PCDH12.
- Found in complexes with one another: ACTA2, PCDH15.
- Found in complexes with one another: ACTA2, PCDH18.
- Found in complexes with one another: ACTA2, PCDH19.
- Found in complexes with one another: ACTA2, PCDH20.
- Found in complexes with one another: ACTA2, PCDH7.
- Found in complexes with one another: ACTA2, PCDH8.
- Found in complexes with one another: ACTA2, PCDH9.
- Found in complexes with one another: ACTA2, PCDHA1.
- Found in complexes with one another: ACTA2, PCDHA10.
- Found in complexes with one another: ACTA2, PCDHA11.
- Found in complexes with one another: ACTA2, PCDHA12.
- Found in complexes with one another: ACTA2, PCDHA13.
- Found in complexes with one another: ACTA2, PCDHA2.
- Found in complexes with one another: ACTA2, PCDHA3.
- Found in complexes with one another: ACTA2, PCDHA4.
- Found in complexes with one another: ACTA2, PCDHA5.
- Found in complexes with one another: ACTA2, PCDHA6.
- Found in complexes with one another: ACTA2, PCDHA7.
- Found in complexes with one another: ACTA2, PCDHA8.
- Found in complexes with one another: ACTA2, PCDHA9.
- Found in complexes with one another: ACTA2, PCDHAC1.
- Found in complexes with one another: ACTA2, PCDHAC2.
- Found in complexes with one another: ACTA2, PCDHB1.
- Found in complexes with one another: ACTA2, PCDHB10.
- Found in complexes with one another: ACTA2, PCDHB11.
- Found in complexes with one another: ACTA2, PCDHB12.
- Found in complexes with one another: ACTA2, PCDHB13.
- Found in complexes with one another: ACTA2, PCDHB14.
- Found in complexes with one another: ACTA2, PCDHB15.
- Found in complexes with one another: ACTA2, PCDHB16.
- Found in complexes with one another: ACTA2, PCDHB2.
- Found in complexes with one another: ACTA2, PCDHB3.
- Found in complexes with one another: ACTA2, PCDHB4.
- Found in complexes with one another: ACTA2, PCDHB5.
- Found in complexes with one another: ACTA2, PCDHB6.
- Found in complexes with one another: ACTA2, PCDHB7.
- Found in complexes with one another: ACTA2, PCDHB8.
- Found in complexes with one another: ACTA2, PCDHGA1.
- Found in complexes with one another: ACTA2, PCDHGA10.
- Found in complexes with one another: ACTA2, PCDHGA11.
- Found in complexes with one another: ACTA2, PCDHGA12.
- Found in complexes with one another: ACTA2, PCDHGA2.
- Found in complexes with one another: ACTA2, PCDHGA3.
- Found in complexes with one another: ACTA2, PCDHGA5.
- Found in complexes with one another: ACTA2, PCDHGA6.
- Found in complexes with one another: ACTA2, PCDHGA7.
- Found in complexes with one another: ACTA2, PCDHGA8.
- Found in complexes with one another: ACTA2, PCDHGB1.
- Found in complexes with one another: ACTA2, PCDHGB2.
- Found in complexes with one another: ACTA2, PCDHGB4.
- Found in complexes with one another: ACTA2, PCDHGB6.
- Found in complexes with one another: ACTA2, PCDHGB7.
- Found in complexes with one another: ACTA2, PCDHGC3.
- Found in complexes with one another: ACTA2, PCDHGC4.
- Found in complexes with one another: ACTA2, PCDHGC5.
- Found in complexes with one another: ACTB, CDH1.
- Found in complexes with one another: ACTB, CDH10.
- Found in complexes with one another: ACTB, CDH11.
- Found in complexes with one another: ACTB, CDH12.
- Found in complexes with one another: ACTB, CDH15.
- Found in complexes with one another: ACTB, CDH16.
- Found in complexes with one another: ACTB, CDH17.
- Found in complexes with one another: ACTB, CDH18.
- Found in complexes with one another: ACTB, CDH19.
- Found in complexes with one another: ACTB, CDH2.
- Found in complexes with one another: ACTB, CDH20.
- Found in complexes with one another: ACTB, CDH22.
- Found in complexes with one another: ACTB, CDH23.
- Found in complexes with one another: ACTB, CDH24.
- Found in complexes with one another: ACTB, CDH3.
- Found in complexes with one another: ACTB, CDH4.
- Found in complexes with one another: ACTB, CDH5.
- Found in complexes with one another: ACTB, CDH6.
- Found in complexes with one another: ACTB, CDH7.
- Found in complexes with one another: ACTB, CDH8.
- Found in complexes with one another: ACTB, CDH9.
- Found in complexes with one another: ACTB, CDHR1.
- Found in complexes with one another: ACTB, CDHR2.
- Found in complexes with one another: ACTB, CELSR1.
- Found in complexes with one another: ACTB, CELSR2.
- Found in complexes with one another: ACTB, CELSR3.
- Found in complexes with one another: ACTB, DCHS1.
- Found in complexes with one another: ACTB, FAT1.
- Found in complexes with one another: ACTB, FAT2.
- Found in complexes with one another: ACTB, FAT3.
- Found in complexes with one another: ACTB, PCDH1.
- Found in complexes with one another: ACTB, PCDH10.
- Found in complexes with one another: ACTB, PCDH11X.
- Found in complexes with one another: ACTB, PCDH11Y.
- Found in complexes with one another: ACTB, PCDH12.
- Found in complexes with one another: ACTB, PCDH15.
- Found in complexes with one another: ACTB, PCDH18.
- Found in complexes with one another: ACTB, PCDH19.
- Found in complexes with one another: ACTB, PCDH20.
- Found in complexes with one another: ACTB, PCDH7.
- Found in complexes with one another: ACTB, PCDH8.
- Found in complexes with one another: ACTB, PCDH9.
- Found in complexes with one another: ACTB, PCDHA1.
- Found in complexes with one another: ACTB, PCDHA10.
- Found in complexes with one another: ACTB, PCDHA11.
- Found in complexes with one another: ACTB, PCDHA12.
- Found in complexes with one another: ACTB, PCDHA13.
- Found in complexes with one another: ACTB, PCDHA2.
- Found in complexes with one another: ACTB, PCDHA3.
- Found in complexes with one another: ACTB, PCDHA4.
- Found in complexes with one another: ACTB, PCDHA5.
- Found in complexes with one another: ACTB, PCDHA6.
- Found in complexes with one another: ACTB, PCDHA7.
- Found in complexes with one another: ACTB, PCDHA8.
- Found in complexes with one another: ACTB, PCDHA9.
- Found in complexes with one another: ACTB, PCDHAC1.
- Found in complexes with one another: ACTB, PCDHAC2.
- Found in complexes with one another: ACTB, PCDHB1.
- Found in complexes with one another: ACTB, PCDHB10.
- Found in complexes with one another: ACTB, PCDHB11.
- Found in complexes with one another: ACTB, PCDHB12.
- Found in complexes with one another: ACTB, PCDHB13.
- Found in complexes with one another: ACTB, PCDHB14.
- Found in complexes with one another: ACTB, PCDHB15.
- Found in complexes with one another: ACTB, PCDHB16.
- Found in complexes with one another: ACTB, PCDHB2.
- Found in complexes with one another: ACTB, PCDHB3.
- Found in complexes with one another: ACTB, PCDHB4.
- Found in complexes with one another: ACTB, PCDHB5.
- Found in complexes with one another: ACTB, PCDHB6.
- Found in complexes with one another: ACTB, PCDHB7.
- Found in complexes with one another: ACTB, PCDHB8.
- Found in complexes with one another: ACTB, PCDHGA1.
- Found in complexes with one another: ACTB, PCDHGA10.
- Found in complexes with one another: ACTB, PCDHGA11.
- Found in complexes with one another: ACTB, PCDHGA12.
- Found in complexes with one another: ACTB, PCDHGA2.
- Found in complexes with one another: ACTB, PCDHGA3.
- Found in complexes with one another: ACTB, PCDHGA5.
- Found in complexes with one another: ACTB, PCDHGA6.
- Found in complexes with one another: ACTB, PCDHGA7.
- Found in complexes with one another: ACTB, PCDHGA8.
- Found in complexes with one another: ACTB, PCDHGB1.
- Found in complexes with one another: ACTB, PCDHGB2.
- Found in complexes with one another: ACTB, PCDHGB4.
- Found in complexes with one another: ACTB, PCDHGB6.
- Found in complexes with one another: ACTB, PCDHGB7.
- Found in complexes with one another: ACTB, PCDHGC3.
- Found in complexes with one another: ACTB, PCDHGC4.
- Found in complexes with one another: ACTB, PCDHGC5.
- Found in complexes with one another: ACTBL2, CDH1.
- Found in complexes with one another: ACTBL2, CDH10.
- Found in complexes with one another: ACTBL2, CDH11.
- Found in complexes with one another: ACTBL2, CDH12.
- Found in complexes with one another: ACTBL2, CDH13.
- Found in complexes with one another: ACTBL2, CDH16.
- Found in complexes with one another: ACTBL2, CDH17.
- Found in complexes with one another: ACTBL2, CDH18.
- Found in complexes with one another: ACTBL2, CDH19.
- Found in complexes with one another: ACTBL2, CDH2.
- Found in complexes with one another: ACTBL2, CDH20.
- Found in complexes with one another: ACTBL2, CDH22.
- Found in complexes with one another: ACTBL2, CDH23.
- Found in complexes with one another: ACTBL2, CDH24.
- Found in complexes with one another: ACTBL2, CDH3.
- Found in complexes with one another: ACTBL2, CDH4.
- Found in complexes with one another: ACTBL2, CDH5.
- Found in complexes with one another: ACTBL2, CDH6.
- Found in complexes with one another: ACTBL2, CDH7.
- Found in complexes with one another: ACTBL2, CDH8.
- Found in complexes with one another: ACTBL2, CDH9.
- Found in complexes with one another: ACTBL2, CDHR1.
- Found in complexes with one another: ACTBL2, CDHR2.
- Found in complexes with one another: ACTBL2, CELSR1.
- Found in complexes with one another: ACTBL2, CELSR2.
- Found in complexes with one another: ACTBL2, CELSR3.
- Found in complexes with one another: ACTBL2, DCHS1.
- Found in complexes with one another: ACTBL2, FAT1.
- Found in complexes with one another: ACTBL2, FAT2.
- Found in complexes with one another: ACTBL2, FAT3.
- Found in complexes with one another: ACTBL2, PCDH1.
- Found in complexes with one another: ACTBL2, PCDH10.
- Found in complexes with one another: ACTBL2, PCDH11X.
- Found in complexes with one another: ACTBL2, PCDH11Y.
- Found in complexes with one another: ACTBL2, PCDH12.
- Found in complexes with one another: ACTBL2, PCDH15.
- Found in complexes with one another: ACTBL2, PCDH18.
- Found in complexes with one another: ACTBL2, PCDH19.
- Found in complexes with one another: ACTBL2, PCDH20.
- Found in complexes with one another: ACTBL2, PCDH7.
- Found in complexes with one another: ACTBL2, PCDH8.
- Found in complexes with one another: ACTBL2, PCDH9.
- Found in complexes with one another: ACTBL2, PCDHA1.
- Found in complexes with one another: ACTBL2, PCDHA10.
- Found in complexes with one another: ACTBL2, PCDHA11.
- Found in complexes with one another: ACTBL2, PCDHA12.
- Found in complexes with one another: ACTBL2, PCDHA13.
- Found in complexes with one another: ACTBL2, PCDHA2.
- Found in complexes with one another: ACTBL2, PCDHA3.
- Found in complexes with one another: ACTBL2, PCDHA4.
- Found in complexes with one another: ACTBL2, PCDHA5.
- Found in complexes with one another: ACTBL2, PCDHA6.
- Found in complexes with one another: ACTBL2, PCDHA7.
- Found in complexes with one another: ACTBL2, PCDHA8.
- Found in complexes with one another: ACTBL2, PCDHA9.
- Found in complexes with one another: ACTBL2, PCDHAC1.
- Found in complexes with one another: ACTBL2, PCDHAC2.
- Found in complexes with one another: ACTBL2, PCDHB1.
- Found in complexes with one another: ACTBL2, PCDHB10.
- Found in complexes with one another: ACTBL2, PCDHB11.
- Found in complexes with one another: ACTBL2, PCDHB12.
- Found in complexes with one another: ACTBL2, PCDHB13.
- Found in complexes with one another: ACTBL2, PCDHB14.
- Found in complexes with one another: ACTBL2, PCDHB15.
- Found in complexes with one another: ACTBL2, PCDHB16.
- Found in complexes with one another: ACTBL2, PCDHB2.
- Found in complexes with one another: ACTBL2, PCDHB3.
- Found in complexes with one another: ACTBL2, PCDHB4.
- Found in complexes with one another: ACTBL2, PCDHB5.
- Found in complexes with one another: ACTBL2, PCDHB6.
- Found in complexes with one another: ACTBL2, PCDHB7.
- Found in complexes with one another: ACTBL2, PCDHB8.
- Found in complexes with one another: ACTBL2, PCDHGA1.
- Found in complexes with one another: ACTBL2, PCDHGA10.
- Found in complexes with one another: ACTBL2, PCDHGA11.
- Found in complexes with one another: ACTBL2, PCDHGA12.
- Found in complexes with one another: ACTBL2, PCDHGA2.
- Found in complexes with one another: ACTBL2, PCDHGA3.
- Found in complexes with one another: ACTBL2, PCDHGA5.
- Found in complexes with one another: ACTBL2, PCDHGA6.
- Found in complexes with one another: ACTBL2, PCDHGA7.
- Found in complexes with one another: ACTBL2, PCDHGA8.
- Found in complexes with one another: ACTBL2, PCDHGB1.
- Found in complexes with one another: ACTBL2, PCDHGB2.
- Found in complexes with one another: ACTBL2, PCDHGB4.
- Found in complexes with one another: ACTBL2, PCDHGB6.
- Found in complexes with one another: ACTBL2, PCDHGB7.
- Found in complexes with one another: ACTBL2, PCDHGC3.
- Found in complexes with one another: ACTBL2, PCDHGC4.
- Found in complexes with one another: ACTBL2, PCDHGC5.
- Found in complexes with one another: ACTC1, CDH1.
- Found in complexes with one another: ACTC1, CDH10.
- Found in complexes with one another: ACTC1, CDH11.
- Found in complexes with one another: ACTC1, CDH12.
- Found in complexes with one another: ACTC1, CDH13.
- Found in complexes with one another: ACTC1, CDH15.
- Found in complexes with one another: ACTC1, CDH17.
- Found in complexes with one another: ACTC1, CDH18.
- Found in complexes with one another: ACTC1, CDH19.
- Found in complexes with one another: ACTC1, CDH2.
- Found in complexes with one another: ACTC1, CDH20.
- Found in complexes with one another: ACTC1, CDH22.
- Found in complexes with one another: ACTC1, CDH23.
- Found in complexes with one another: ACTC1, CDH24.
- Found in complexes with one another: ACTC1, CDH3.
- Found in complexes with one another: ACTC1, CDH4.
- Found in complexes with one another: ACTC1, CDH5.
- Found in complexes with one another: ACTC1, CDH6.
- Found in complexes with one another: ACTC1, CDH7.
- Found in complexes with one another: ACTC1, CDH8.
- Found in complexes with one another: ACTC1, CDH9.
- Found in complexes with one another: ACTC1, CDHR1.
- Found in complexes with one another: ACTC1, CDHR2.
- Found in complexes with one another: ACTC1, CELSR1.
- Found in complexes with one another: ACTC1, CELSR2.
- Found in complexes with one another: ACTC1, CELSR3.
- Found in complexes with one another: ACTC1, DCHS1.
- Found in complexes with one another: ACTC1, FAT1.
- Found in complexes with one another: ACTC1, FAT2.
- Found in complexes with one another: ACTC1, FAT3.
- Found in complexes with one another: ACTC1, PCDH1.
- Found in complexes with one another: ACTC1, PCDH10.
- Found in complexes with one another: ACTC1, PCDH11X.
- Found in complexes with one another: ACTC1, PCDH11Y.
- Found in complexes with one another: ACTC1, PCDH12.
- Found in complexes with one another: ACTC1, PCDH15.
- Found in complexes with one another: ACTC1, PCDH18.
- Found in complexes with one another: ACTC1, PCDH19.
- Found in complexes with one another: ACTC1, PCDH20.
- Found in complexes with one another: ACTC1, PCDH7.
- Found in complexes with one another: ACTC1, PCDH8.
- Found in complexes with one another: ACTC1, PCDH9.
- Found in complexes with one another: ACTC1, PCDHA1.
- Found in complexes with one another: ACTC1, PCDHA10.
- Found in complexes with one another: ACTC1, PCDHA11.
- Found in complexes with one another: ACTC1, PCDHA12.
- Found in complexes with one another: ACTC1, PCDHA13.
- Found in complexes with one another: ACTC1, PCDHA2.
- Found in complexes with one another: ACTC1, PCDHA3.
- Found in complexes with one another: ACTC1, PCDHA4.
- Found in complexes with one another: ACTC1, PCDHA5.
- Found in complexes with one another: ACTC1, PCDHA6.
- Found in complexes with one another: ACTC1, PCDHA7.
- Found in complexes with one another: ACTC1, PCDHA8.
- Found in complexes with one another: ACTC1, PCDHA9.
- Found in complexes with one another: ACTC1, PCDHAC1.
- Found in complexes with one another: ACTC1, PCDHAC2.
- Found in complexes with one another: ACTC1, PCDHB1.
- Found in complexes with one another: ACTC1, PCDHB10.
- Found in complexes with one another: ACTC1, PCDHB11.
- Found in complexes with one another: ACTC1, PCDHB12.
- Found in complexes with one another: ACTC1, PCDHB13.
- Found in complexes with one another: ACTC1, PCDHB14.
- Found in complexes with one another: ACTC1, PCDHB15.
- Found in complexes with one another: ACTC1, PCDHB16.
- Found in complexes with one another: ACTC1, PCDHB2.
- Found in complexes with one another: ACTC1, PCDHB3.
- Found in complexes with one another: ACTC1, PCDHB4.
- Found in complexes with one another: ACTC1, PCDHB5.
- Found in complexes with one another: ACTC1, PCDHB6.
- Found in complexes with one another: ACTC1, PCDHB7.
- Found in complexes with one another: ACTC1, PCDHB8.
- Found in complexes with one another: ACTC1, PCDHGA1.
- Found in complexes with one another: ACTC1, PCDHGA10.
- Found in complexes with one another: ACTC1, PCDHGA11.
- Found in complexes with one another: ACTC1, PCDHGA12.
- Found in complexes with one another: ACTC1, PCDHGA2.
- Found in complexes with one another: ACTC1, PCDHGA3.
- Found in complexes with one another: ACTC1, PCDHGA5.
- Found in complexes with one another: ACTC1, PCDHGA6.
- Found in complexes with one another: ACTC1, PCDHGA7.
- Found in complexes with one another: ACTC1, PCDHGA8.
- Found in complexes with one another: ACTC1, PCDHGB1.
- Found in complexes with one another: ACTC1, PCDHGB2.
- Found in complexes with one another: ACTC1, PCDHGB4.
- Found in complexes with one another: ACTC1, PCDHGB6.
- Found in complexes with one another: ACTC1, PCDHGB7.
- Found in complexes with one another: ACTC1, PCDHGC3.
- Found in complexes with one another: ACTC1, PCDHGC4.
- Found in complexes with one another: ACTC1, PCDHGC5.
- Found in complexes with one another: ACTG1, CDH1.
- Found in complexes with one another: ACTG1, CDH10.
- Found in complexes with one another: ACTG1, CDH11.
- Found in complexes with one another: ACTG1, CDH12.
- Found in complexes with one another: ACTG1, CDH13.
- Found in complexes with one another: ACTG1, CDH15.
- Found in complexes with one another: ACTG1, CDH16.
- Found in complexes with one another: ACTG1, CDH18.
- Found in complexes with one another: ACTG1, CDH19.
- Found in complexes with one another: ACTG1, CDH2.
- Found in complexes with one another: ACTG1, CDH20.
- Found in complexes with one another: ACTG1, CDH22.
- Found in complexes with one another: ACTG1, CDH23.
- Found in complexes with one another: ACTG1, CDH24.
- Found in complexes with one another: ACTG1, CDH3.
- Found in complexes with one another: ACTG1, CDH4.
- Found in complexes with one another: ACTG1, CDH5.
- Found in complexes with one another: ACTG1, CDH6.
- Found in complexes with one another: ACTG1, CDH7.
- Found in complexes with one another: ACTG1, CDH8.
- Found in complexes with one another: ACTG1, CDH9.
- Found in complexes with one another: ACTG1, CDHR1.
- Found in complexes with one another: ACTG1, CDHR2.
- Found in complexes with one another: ACTG1, CELSR1.
- Found in complexes with one another: ACTG1, CELSR2.
- Found in complexes with one another: ACTG1, CELSR3.
- Found in complexes with one another: ACTG1, DCHS1.
- Found in complexes with one another: ACTG1, FAT1.
- Found in complexes with one another: ACTG1, FAT2.
- Found in complexes with one another: ACTG1, FAT3.
- Found in complexes with one another: ACTG1, PCDH1.
- Found in complexes with one another: ACTG1, PCDH10.
- Found in complexes with one another: ACTG1, PCDH11X.
- Found in complexes with one another: ACTG1, PCDH11Y.
- Found in complexes with one another: ACTG1, PCDH12.
- Found in complexes with one another: ACTG1, PCDH15.
- Found in complexes with one another: ACTG1, PCDH18.
- Found in complexes with one another: ACTG1, PCDH19.
- Found in complexes with one another: ACTG1, PCDH20.
- Found in complexes with one another: ACTG1, PCDH7.
- Found in complexes with one another: ACTG1, PCDH8.
- Found in complexes with one another: ACTG1, PCDH9.
- Found in complexes with one another: ACTG1, PCDHA1.
- Found in complexes with one another: ACTG1, PCDHA10.
- Found in complexes with one another: ACTG1, PCDHA11.
- Found in complexes with one another: ACTG1, PCDHA12.
- Found in complexes with one another: ACTG1, PCDHA13.
- Found in complexes with one another: ACTG1, PCDHA2.
- Found in complexes with one another: ACTG1, PCDHA3.
- Found in complexes with one another: ACTG1, PCDHA4.
- Found in complexes with one another: ACTG1, PCDHA5.
- Found in complexes with one another: ACTG1, PCDHA6.
- Found in complexes with one another: ACTG1, PCDHA7.
- Found in complexes with one another: ACTG1, PCDHA8.
- Found in complexes with one another: ACTG1, PCDHA9.
- Found in complexes with one another: ACTG1, PCDHAC1.
- Found in complexes with one another: ACTG1, PCDHAC2.
- Found in complexes with one another: ACTG1, PCDHB1.
- Found in complexes with one another: ACTG1, PCDHB10.
- Found in complexes with one another: ACTG1, PCDHB11.
- Found in complexes with one another: ACTG1, PCDHB12.
- Found in complexes with one another: ACTG1, PCDHB13.
- Found in complexes with one another: ACTG1, PCDHB14.
- Found in complexes with one another: ACTG1, PCDHB15.
- Found in complexes with one another: ACTG1, PCDHB16.
- Found in complexes with one another: ACTG1, PCDHB2.
- Found in complexes with one another: ACTG1, PCDHB3.
- Found in complexes with one another: ACTG1, PCDHB4.
- Found in complexes with one another: ACTG1, PCDHB5.
- Found in complexes with one another: ACTG1, PCDHB6.
- Found in complexes with one another: ACTG1, PCDHB7.
- Found in complexes with one another: ACTG1, PCDHB8.
- Found in complexes with one another: ACTG1, PCDHGA1.
- Found in complexes with one another: ACTG1, PCDHGA10.
- Found in complexes with one another: ACTG1, PCDHGA11.
- Found in complexes with one another: ACTG1, PCDHGA12.
- Found in complexes with one another: ACTG1, PCDHGA2.
- Found in complexes with one another: ACTG1, PCDHGA3.
- Found in complexes with one another: ACTG1, PCDHGA5.
- Found in complexes with one another: ACTG1, PCDHGA6.
- Found in complexes with one another: ACTG1, PCDHGA7.